Organism: Escherichia coli K-12 MG1655
General function: Involved in iron-sulfur cluster assembly
Specific function: The sufBCD complex acts synergistically with sufE to stimulate the cysteine desulfurase activity of sufS. The sufBCD complex contributes to the assembly or repair of oxygen-labile iron-sulfur clusters under oxidative stress. May facilitate iron uptake from extracellular iron chelators under iron limitation

## Reactions
[2Fe-1S] desulfurated iron-sulfur cluster + Adenosine triphosphate + Water + SufBCD scaffold complex + SufSE with bound sulfur => ADP + 5 Hydrogen ion + Phosphate + SufBCD with bound [2Fe-2S] cluster + SufSE sulfur acceptor complex
FADH2 + 2 Hydrogen ion + SufBCD with two bound [2Fe-2S] clusters => FAD + SufBCD with bound [4Fe-4S] cluster
4 Hydrogen ion + SufBCD with bound [2Fe-2S] cluster => [2Fe-2S] iron-sulfur cluster + SufBCD scaffold complex
4 Hydrogen ion + SufBCD with bound [4Fe-4S] cluster => [4Fe-4S] iron-sulfur cluster + SufBCD scaffold complex
Adenosine triphosphate + FADH2 + 2 Iron + Water + SufBCD scaffold complex + 2 SufSE with bound sulfur => ADP + FAD + 7 Hydrogen ion + Phosphate + SufBCD with bound [2Fe-2S] cluster + 2 SufSE sulfur acceptor complex
Adenosine triphosphate + FADH2 + 2 Iron + Water + SufBCD with bound [2Fe-2S] cluster + 2 SufSE with bound sulfur => ADP + FAD + 7 Hydrogen ion + Phosphate + SufBCD with two bound [2Fe-2S] clusters + 2 SufSE sulfur acceptor complex

## Metabolites
Adenosine triphosphate; ADP; FAD; FADH2; Hydrogen ion; Iron; Phosphate; Water

## Gene Ontology
Function: binding; protein binding
Process: biosynthetic process; cellular biosynthetic process; cofactor biosynthetic process; iron-sulfur cluster assembly; metabolic process; metallo-sulfur cluster assembly

## References
PMID 9097039, PMID 9278503, PMID 16738553, PMID 12941942, PMID 10322040

Protein: FeS cluster assembly protein sufB (sufB, b1683, UniProt P77522)